# C2a-C2b:*-C4a:C2b-C2b
KEGG reaction class RC00755 (atom-type changes at the reaction centre, the different atoms and the matched atoms)

Substrate-product pairs
* 2-Hydroxy-2,4-pentadienoate / 2-Hydroxymuconate semialdehyde

Reactions
* 2-Hydroxy-2,4-pentadienoate + Formate <=> 2-Hydroxymuconate semialdehyde + H2O (R02604)
